saponin biosynthesis III

Organisms with evidence: Gypsophila vaccaria
Source: PlantCyc 17.0

Reaction steps:
1. oleanolate + a reduced [NADPH-hemoprotein reductase] + dioxygen => gypsogenate + an oxidized [NADPH-hemoprotein reductase] + H2O + H+ (EC 1.14.14; RXN-19691)
   no enzyme is linked to this step in the database
2. UDP-α-D-glucose + gypsogenate => gypsogenate-28-beta-D-glucoside + UDP (EC 2.4.1; RXN-9013)
   enzyme: gypsogenate-UDP-glucosyltransferase [Gypsophila vaccaria], encoded by UGT74M1
3. UDP-α-D-glucose + 16-alpha-hydroxygypsogenate => 16-alpha-hydroxygypsogenate-28-beta-D-glucoside + UDP (EC 2.4.1; RXN-9014)
   enzyme: 16-alpha-hydroxygypsogenate-UDP-glucosyltransferase [Gypsophila vaccaria], encoded by UGT74M1
4. UDP-α-D-glucose + gypsogenin => gypsogenin-28-beta-D-glucoside + UDP (EC 2.4.1; RXN-9012)
   enzyme: gypsogenin-UDP-glucosyltransferase [Gypsophila vaccaria], encoded by UGT74M1

Genes (1): UGT74M1

Identifier: PWY-5759
Pathway class: Triterpenoid Biosynthesis
Expected taxonomic range: Embryophyta
References: PMID 17172290

Summary:
Triterpene saponins are a structurally diverse set of compounds derived from (3S)-2,3-epoxy-2,3-dihydrosqualene. A number of these compounds have been isolated in the common herb Gypsophila vaccaria, also known as Wang-Bu-Liu-Xing [PMID 17172290, 9611829]. In general, saponins appear to function in plant defense, but many have medicinal properties as well. Wang-Bu-Liu-Xing has been used traditionally to treat a number of problems in China, including amenorrhea and breast infections [PMID 17172290, 9611829]. Although the pharmacological properties of the saponins in V.hispanica have not been tested, compounds with a similar structure from other species have been used as adjuvants in vaccines [PMID 17172290]. Saponins in V.hispanica are primarily derived from β-amyrin, and contain either one (monodesmoside) or two (bidesmoside) sugar chains. Though the reactions required to produce these compounds remain largely uncharacterized, it seems that most monodesmosides arise from the addition of glucose to the C-28 carboxyl carbon, especially on gypsogenate. In contrast, bidesmosides, generally derived from quillaic acid, seem to undergo fucose addition at the C-28 carbon and glucuronic acid addition at the C-3 carbon. Subsequent glcosylations and other modifications in both mono- and bidesmosides can lead to the development of complex sugar chains, such as those found on the monodesmoside triterpene saponins known as vaccarosides A, B, C, and D [PMID 17172290]. The UGT74M1 enzyme capable of carrying out the first glucosylation on gypsogenate and other saponin aglycone substrates in vitro likely plays an important role in the initial steps of monodesmoside triterpene saponin biosynthesis in V.hispanica.
